Regulon: FMN regulon
Species: Thermotogales bacterium TBF 19.5.1
Database: RegPrecise 3
Biological process: Riboflavin biosynthesis
Effector: Flavin mononucleotide
Regulator family: RF00050
Regulog: FMN - Thermotogales
Regulator type: RNA regulatory element
Size: 4 genes in 1 operons
Method: comparative genomics reconstruction; positions are relative to the first gene's start codon

Regulated operons:
- ribD-ribE-ribBA-ribH. Element: AAATTCTCCGGGGCA... at -208 (score 119.8). Genes: ribD (Kole_1231): Diaminohydroxyphosphoribosylaminopyrimidine deaminase (EC 3.5.4.26) / 5-amino-6-(5-phosphoribosylamino)uracil reductase (EC 1.1.1.193); ribE (Kole_1232): Riboflavin synthase alpha chain (EC 2.5.1.9); ribBA (Kole_1233): 3,4-dihydroxy-2-butanone 4-phosphate synthase / GTP cyclohydrolase II (EC 3.5.4.25); ribH (Kole_1234): 6,7-dimethyl-8-ribityllumazine synthase (EC 2.5.1.9).
